# sugar-phosphatase
EC 3.1.3.23
Class: Hydrolases > Acting on ester bonds > Phosphoric-monoester hydrolases
Systematic name: sugar-phosphate phosphohydrolase

Reaction:
sugar phosphate + H2O = sugar + phosphate

Reactions in KEGG:
Sugar phosphate + H2O <=> Sugar + Orthophosphate (R00804)

Substrates:
sugar phosphate; H2O

Products:
sugar; phosphate

Comment:
Has a wide specificity, acting on aldohexose 1-phosphates, ketohexose 1-phosphates, aldohexose 6-phosphates, ketohexose 6-phosphates, both phosphate ester bonds of fructose 1,6-bisphosphate, phosphoric esters of disaccharides, and on pentose and triose phosphates, but at a slower rate.

Orthologs:
sugar-phosphatase (ybiV, K07757): E. coli ybiV
sugar-phosphatase / pyridoxal phosphatase (yigL, K28854): E. coli yigL
mannitol-1-/sugar-/sorbitol-6-phosphatase (hxpA, K19270): E. coli hxpA
mannitol-1-/sugar-/sorbitol-6-/2-deoxyglucose-6-phosphatase (hxpB, K24204): E. coli hxpB
sugar-phosphatase (araL, K02101)

History:
EC 3.1.3.23 created 1972

References:
Lee YP and Sowokinos JR. Sugar phosphate phosphohydrolase. I. Substrate specificity, intracellular localization, and purification from Neisseria meningitidis. J Biol Chem 242:2264-71 (1967) PMID:4290224
